Map2k6 (MGI:MGI:1346870)
GO-CAM causal activity model. Organism: Mus musculus.

Annotated activities:
- Map2k6 acts causally upstream of or within cardiac muscle contraction [mutant phenotype: PMID 11593045]
- Map2k6 acts causally upstream of or within positive regulation of MAPK cascade [direct assay: PMID 15767678]
- Map2k6 acts causally upstream of or within protein phosphorylation [direct assay: PMID 12213961]
- Map2k6 acts causally upstream of or within MAPK cascade [physical interaction: PMID 12556533]
- Map2k6 acts causally upstream of or within positive regulation of MAP kinase activity [direct assay: PMID 14744933]
- Map2k6 has protein binding; input Map3k7 [physical interaction: PMID 12556533]